Operon: yaiO
Species: Escherichia coli K-12 MG1655
Database: RegulonDB 14.5
Location: 380069-382872, reverse strand
Promoter sequences: the transcription start is the capital letter

Genes in order:
1. yaiX (b4579): putative acyltransferase, N-terminal fragment
2. yaiO (b0358): outer membrane protein YaiO

Transcription units:
- yaiO. Weak evidence.
- yaiX. Weak evidence.
